Possible Homo sapiens genes, matched automatically to the figure's text: PDK1, PTEN, CTNNB1

Caption: Schematic representation of the proposed signalling pathway. Loss of JAM-A increases the abundance of PIP3 through (1) the activation of PI3K and (2) inactivation of PTEN. Consequently, in the absence of JAM-A, Akt is recruited to the membrane and phosphorylated at Thr 308 probably by its activating kinase PDK1. Active Akt phosphorylates β-catenin at Ser 552, which promotes its nuclear translocation and enhances its activity as a transcription cofactor for TCF. Thus, we propose that JAM-A (dimerization) restricts epithelial-cell proliferation by negatively regulating Akt/β-catenin signalling. JAM-A, junctional adhesion molecule-A; PDK1, 3-phosphoinositide-dependent protein kinase 1; PIP3, phosphatidylinositol (3,4,5)-trisphosphate; PI3K, phosphatidylinositol 3-kinase; PTEN, phosphatase and tensin homologue; TCF, T-cell factor.
Paper: JAM-A regulates epithelial proliferation through Akt/β-catenin signalling. Porfirio Nava, et al. EMBO Rep. 2011 Apr 1;12(4):314-320. PMC3077244, F5
Pathway figure: The proposed signalling pathway
